MNXR164758: very-long-chain 3-oxoacyl-CoA synthase

Reaction: malonyl-CoA + H(+) + tetratriacontanoyl-CoA = CO2 + CoA + 3-oxohexatriacontanoyl-CoA
Mass and charge balanced.
Compounds:
- malonyl-CoA (MNXM1106093; chebi:57384), C24H33N7O19P3S, charge -5, SMILES CC(C)(COP(=O)([O-])OP(=O)([O-])OC[C@H]1O[C@@H](N2C=NC3=C2N=CN=C3N)[C@H](O)[C@@H]1OP(=O)([O-])[O-])[C@@H](O)C(=O)NCCC(=O)NCCSC(=O)CC(=O)[O-]
- H(+) (MNXM1; mnx:PROTON), H, charge 1, SMILES [H+]
- tetratriacontanoyl-CoA (MNXM819339; metacycM:CPD-22015), C55H98N7O17P3S, charge -4, SMILES CCCCCCCCCCCCCCCCCCCCCCCCCCCCCCCCCC(=O)SCCNC(=O)CCNC(=O)[C@H](O)C(C)(C)COP(=O)([O-])OP(=O)([O-])OC[C@H]1O[C@@H](N2C=NC3=C2N=CN=C3N)[C@H](O)[C@@H]1OP(=O)([O-])[O-]
- CO2 (MNXM13; chebi:16526), CO2, charge 0, SMILES O=C=O
- CoA (MNXM727276; chebi:57287), C21H32N7O16P3S, charge -4, SMILES CC(C)(COP(=O)([O-])OP(=O)([O-])OC[C@H]1O[C@@H](N2C=NC3=C2N=CN=C3N)[C@H](O)[C@@H]1OP(=O)([O-])[O-])[C@@H](O)C(=O)NCCC(=O)NCCS
- 3-oxohexatriacontanoyl-CoA (MNXM819344; metacycM:CPD-22021), C57H100N7O18P3S, charge -4, SMILES CCCCCCCCCCCCCCCCCCCCCCCCCCCCCCCCCC(=O)CC(=O)SCCNC(=O)CCNC(=O)[C@H](O)C(C)(C)COP(=O)([O-])OP(=O)([O-])OC[C@H]1O[C@@H](N2C=NC3=C2N=CN=C3N)[C@H](O)[C@@H]1OP(=O)([O-])[O-]
EC numbers: 2.3.1.199 (very-long-chain 3-oxoacyl-CoA synthase)

The same reaction in each source database:
- MetaCyc RXN-20348: malonyl-CoA + tetratriacontanoyl-CoA + H+ => 3-oxohexatriacontanoyl-CoA + CO2 + coenzyme A
